EC 2.8.2.21: keratan sulfotransferase (BRENDA)

Rüter, E.R.; Kresse, H. Partial purification and characterization of 3-phosphoadenylylsulfate:keratan sulfate sulfotransferases (1984), J. Biol. Chem., 259, 11771-11776.
Organisms: Bos taurus
Substrates and products: 3'-phosphoadenylylsulfate + agarose -> adenosine 3',5'-bisphosphate + ? (sulfotransferase I active, sulfotransferase II not); 3'-phosphoadenylylsulfate + chitin dodecylsaccharide -> adenosine 3',5'-bisphosphate + ? (sulfotransferase I and II); 3'-phosphoadenylylsulfate + keratan sulfate -> adenosine 3',5'-bisphosphate + keratan 6'-sulfate (both enzyme species react best with keratan sulfate segments exhibiting a relatively high degree of sulfation; product: specificity, sulfotransferase I: 60% of the sulfate ester groups formed are linked to the C-6 atom of galactosyl residues, the rest to the C-6 atom of N-acetylglucosamine, sulfotransferase II: 23% of the newly formed sulfate ester groups are on galactosyl and 77% on N-acetylglucosaminyl residues); 3'-phosphoadenylylsulfate + keratan sulfate -> adenosine 3',5'-bisphosphate + keratan 6'-sulfate (no activity with keratansulfate-derived oligosaccharides; product: specificity, sulfotransferase I: 60% of the sulfate ester groups formed are linked to the C-6 atom of galactosyl residues, the rest to the C-6 atom of N-acetylglucosamine, sulfotransferase II: 23% of the newly formed sulfate ester groups are on galactosyl and 77% on N-acetylglucosaminyl residues); 3'-phosphoadenylylsulfate + keratan sulfate -> adenosine 3',5'-bisphosphate + keratan 6'-sulfate (very weak activity towards desulfated keratan sulfate; product: specificity, sulfotransferase I: 60% of the sulfate ester groups formed are linked to the C-6 atom of galactosyl residues, the rest to the C-6 atom of N-acetylglucosamine, sulfotransferase II: 23% of the newly formed sulfate ester groups are on galactosyl and 77% on N-acetylglucosaminyl residues); 3'-phosphoadenylylsulfate + keratan sulfate -> adenosine 3',5'-bisphosphate + keratan 6'-sulfate (partially desulfated; product: specificity, sulfotransferase I: 60% of the sulfate ester groups formed are linked to the C-6 atom of galactosyl residues, the rest to the C-6 atom of N-acetylglucosamine, sulfotransferase II: 23% of the newly formed sulfate ester groups are on galactosyl and 77% on N-acetylglucosaminyl residues)
Source tissue: cornea
Molecular weight: 140000 Da (sulfotransferase II, gel filtration); 220000 Da (sulfotransferase I, gel filtration)
pH optimum: 6 (sulfotransferase I); 8.5 (sulfotransferase II)
Temperature optimum: 15 °C
Temperature range: 15-37 °C (15°C: optimum, 37°C: 10% sulfotransferase I activity and 14% sulfotransferase II activity of maximum)
Purification: sulfotransferase I and II

Keller, R.; Driesch, R.; Stein, T.; Momburg, M.; Stuhlsatz, H.W.; Greiling, H. Biosynthesis of proteokeratan sulfate in the bovine cornea. 1. Isolation and characterization of a keratan sulfotransferase and the role of sulfation for the chain termination (1983), Hoppe-Seyler's Z. Physiol. Chem., 364, 239-252.
Organisms: Bos taurus
Substrates and products: 3'-phosphoadenylylsulfate + keratan sulfate -> adenosine 3',5'-bisphosphate + keratan 6'-sulfate (activity decreases with increasing molecular mass and sulfation degree of keratan sulfate)
Metals and ions: Ca2+ (activates, optimal concentration: 5 mM); Co2+ (activates, optimal concentration: 5 mM); Mn2+ (activates, optimal concentration: 5 mM); Zn2+ (activates, optimal concentration: 5 mM)
Inhibitors (-): 2'-AMP (weak, above 0.08 mM); 3'-AMP (weak, above 0.08 mM); 5'-adenylylsulfate; 5'-AMP (weak, above 0.08 mM); ADP (above 0.08 mM); AMP (above 0.08 mM); ATP (above 0.08 mM); cAMP (weak); Cu2+ (above 1 mM, complete inhibition above 2 mM)
KM: 0.025 mM for Keratan sulfate (pH 6, 15°C)
Specific activity: 0.000013 µmol/min/mg
Localisation: cytosol; microsome
Source tissue: cornea
Molecular weight: 240000 Da (gel filtration)
pH optimum: 6 (2 optima: pH 6.0 and 8.6); 8.6 (2 optima: pH 6.0 and 8.6)
Temperature optimum: 12 °C
Purification: 244fold

Keller, R.; Stein, T.; Weber, W.; Kehrer, T.; Stuhlsatz, H.W.; Greiling, H. Biosynthesis of proteokeratan sulfate in the bovine cornea. 2. Isolation of subcellular membrane fragments from bovine cornea cells with keratan sulfate synthesizing activity (1983), Hoppe-Seyler's Z. Physiol. Chem., 364, 253-260.
Organisms: Bos taurus
Reaction and mechanism: 3'-phosphoadenylyl sulfate + keratan = adenosine 3',5'-bisphosphate + keratan 6'-sulfate (mechanism)
Localisation: membrane
Source tissue: cornea

Akama, T.O.; Nakayama, J.; Nishida, K.; Hiraoka, N.; Suzuki, M.; McAuliffe, J.; Hindsgaul, O.; Fukuda, M.; Fukuda, M.N. Human corneal GlcNac 6-O-sulfotransferase and mouse intestinal GlcNac 6-O-sulfotransferase both produce keratan sulfate (2001), J. Biol. Chem., 276, 16271-16278.
Organisms: Homo sapiens, Mus musculus
Natural substrates and products: Gn6ST produces keratan sulfate in cooperation with KSG6ST, inactivation of Gn6ST may lead to macular corneal dystrophy [Homo sapiens]
Substrates and products: 3'-phosphoadenylylsulfate + GlcNAcbeta1-3Galbeta1-4GlcNACbeta1-3Galbeta1-4GlcNAcbeta1-6Manalpha1-6Manbeta-octyl -> adenosine 3',5'-bisphosphate + ? (synthetic substrate, sulfation at position 6 of N-acetylgalactosamine residues, GlcNAc 6-O-sulfotransferase) [Homo sapiens]; 3'-phosphoadenylylsulfate + keratan sulfate -> adenosine 3',5'-bisphosphate + keratan 6'-sulfate (sulfation at position 6 of N-acetylgalactosamine residues, GlcNAc 6-O-sulfotransferase) [Mus musculus, Homo sapiens]
Source tissue: cornea [Mus musculus, Homo sapiens]; intestine [Mus musculus, Homo sapiens]; serum [Homo sapiens]
Cloning: corneal enzyme [Homo sapiens]

Bartes, A.; Bhakta, S.; Hemmerich, S. Sulfation of endothelial mucin by corneal keratan N-acetylglucosamine 6-O-sulfotransferase (GST-4beta) (2001), Biochem. Biophys. Res. Commun., 282, 928-933.
Organisms: Homo sapiens
Protein: corneal and intestinal isoforms of GlcNAc6ST
Natural substrates and products: loss of GST-4beta causes macular corneal dystrophy
Substrates and products: 3'-phosphoadenylylsulfate + GlyCAM-1 -> adenosine 3',5'-bisphosphate + ? (endothelial mucin-like ligand for L-selectin, products correspond to [SO3-6]GlcNAc and Galbeta1-4[SO3-6]GlcNAc)
Source tissue: brain (corneal isoform of GlcNAc6T, predominantly expressed in brain); intestine (intestinal isoform of GlcNAc6T, predominantly expressed in intestine)
Cloning: GST-4beta

Fukuta, M.; Inazawa, J.; Torii, T.; Tsuzuki, K.; Shimada, E.; Habuchi, O. Molecular cloning and characterization of human keratan sulfate Gal-6-sulfotransferase (1997), J. Biol. Chem., 272, 32321-32328.
Organisms: Homo sapiens
Protein: CHST1 (O43916)
Natural substrates and products: sulfation of GlcNAc residues precedes sulfation of Gal residues during biosynthesis of keratan sulfate
Substrates and products: 3'-phosphoadenylylsulfate + keratan sulfate -> adenosine 3',5'-bisphosphate + keratan 6'-sulfate (sulfation at position 6 of Gal residues which are adjacent to GlcNAc(6S) or GlcNAc); no activity towards chondroitin, chondroitin sulfate, dermatan sulfate or CDSNS-heparinn
Localisation: membrane
Source tissue: brain; fetus
pH optimum: 6.8 (assay at)
Temperature optimum: 37 °C (assay at)
Purification: partial

Torii, T.; Fukuta, M.; Habuchi, O. Sulfation of sialyl N-acetyllactosamine oligosaccharides and fetuin oligosaccharides by keratan sulfate Gal-6-sulfotransferase (2000), Glycobiology, 10, 203-211.
Organisms: Homo sapiens
Substrates and products: 3'-phosphoadenylylsulfate + fetuin -> adenosine 3',5'-bisphosphate + ?; 3'-phosphoadenylylsulfate + keratan sulfate -> adenosine 3',5'-bisphosphate + keratan 6'-sulfate; 3'-phosphoadenylylsulfate + NeuAcalpha2-3Galbeta1(6-sulfo)GlcNAcbeta1-3(6-sulfo)Galbeta1-4(6-sulfo)GlcNAc -> adenosine 3',5'-bisphosphate + NeuAcalpha2-3-(6-sulfo)Galbeta1-(6-sulfo)GlcNAcbeta1-3(6-sulfo)Galbeta1-4(6-sulfo)GlcNAc (sulfation at position 6 of Gal residues); 3'-phosphoadenylylsulfate + NeuAcalpha2-3Galbeta1-4GlcNAc -> adenosine 3',5'-bisphosphate + NeuAcalpha2-3(6-sulfo)Galbeta1-4GlcNAc (sulfation at position 6 of Gal residues, no sulfation of GlcNAc); 3'-phosphoadenylylsulfate + NeuAcalpha2-3Galbeta1-4GlcNAcbeta1-3Galbeta1-4GlcNAc -> adenosine 3',5'-bisphosphate + ? (sulfation at position 6 of Gal residues)
Metals and ions: Ba2+ (activates); Ca2+ (highest stimulatory activity, optimum concentration at 10 mM); Mg2+ (activates); Mn2+ (highest stimulatory activity); Sr2+ (activates); Zn2+ (activates)
Activators (+): protamine (weak activator, less efficient than Ca2+)
KM: 0.00058 mM for 3'-phosphoadenylylsulfate (pH 6.4, 37°C); 0.38 mM for Keratan sulfate (pH 6.4, 37°C)
pH optimum: 6.5
Temperature optimum: 37 °C (assay at)

Yamamoto, Y.; Takahashi, I.; Ogata, N.; Nakazawa, K. Purification and characterization of N-acetylglucosaminyl sulfotransferase from chick corneas (2001), Arch. Biochem. Biophys., 392, 87-92.
Organisms: Gallus gallus
Natural substrates and products: sulfation of GlcNAc is coupled to enlongation of keratan sulfate chain
Substrates and products: 3'-phosphoadenylylsulfate + pyridylamino-GlcNAcbeta1-3Galbeta1-4GlcNAc -> adenosine 3',5'-bisphosphate + pyridylamino-GlcNAcbeta1-3Galbeta1-4(6-sulfo)GlcNAc (sulfation at GlcNAc residues at the nonreducing end but no sulfation of internal GlcNAc); N-acetylglucosamine residues do not act as acceptors
Metals and ions: Mn2+ (26% stimulation at 5 mM)
Activators (+): protamine (2fold activation at 0.01%)
Inhibitors (-): N-acetylgalactosamine (slight inhibition at 25 mM); N-acetylglucosamine (39% inhibition at 25 mM)
Specific activity: 0.000033 µmol/min/mg
Source tissue: cornea
Molecular weight: 55000 Da (SDS-PAGE, 2 bands with 55000 Da and 66000 Da); 66000 Da (native PAGE); 66000 Da (SDS-PAGE, 2 bands with 55000 Da and 66000 Da)
pH optimum: 6 (MES buffer)
Temperature optimum: 37 °C (assay at)

Hiraoka, N.; Petryniak, B.; Kawashima, H.; Mitoma, J.; Akama, T.O.; Fukuda, M.N.; Lowe, J.B.; Fukuda, M. Significant decrease in alpha1,3-linked fucose in association with increase in 6-sulfated N-acetylglucosamine in peripheral lymph node addressin of FucT-VII-deficient mice exhibiting diminished lymphocyte homing (2007), Glycobiology, 17, 277-293.
Organisms: Mus musculus
Natural substrates and products: 3'-phosphoadenylyl sulfate + keratan -> adenosine 3',5'-bisphosphate + keratan 6'-sulfate; 3'-phosphoadenylyl sulfate + N-acetyllactosamine -> adenosine 3',5'-bisphosphate + 6'-sulfo N-acetyllactosamine; KSST competes with fucosyltransferase-VII for the same acceptor substrate and downregulates the synthesis of L-selectin ligand by inhibiting alpha1,3-fucosylation, sulfated oligosaccharide, e.g. 6'-sulfated galactose residues, increase in FucT-VII-deficient mutant mice, structure of mono-sulfated O-glycans, detailed overview
Source tissue: lymph node (peripheral); lymphocyte
Variants: overexpression of KSST suppresses the expression of sialyl Lewis X on CHO cells engineered to express sialyl Lewis X, KSST expression in those cells suppresses lymphocyte rolling compared with mock-transfected CHO cells expressing 6-sulfo sialyl Lewis X, overview
Cloning: expression in CHO cells
Names used: keratan sulfate sulfotransferase; KSST

Hayatsu, N.; Ogasawara, S.; Kaneko, M.K.; Kato, Y.; Narimatsu, H. Expression of highly sulfated keratan sulfate synthesized in human glioblastoma cells (2008), Biochem. Biophys. Res. Commun., 368, 217-222.
Organisms: Homo sapiens
Protein: CHST1 (O43916)
Natural substrates and products: 3'-phosphoadenylyl sulfate + keratan -> adenosine 3',5'-bisphosphate + keratan 6'-sulfate (keratan sulfate proteoglycan is expressed in the extracellular matrix or cell surface in numerous tissues, predominantly in those of the cornea, cartilage, and brain)
Substrates and products: 3'-phosphoadenylyl sulfate + keratan -> adenosine 3',5'-bisphosphate + keratan 6'-sulfate
Source tissue: LN-229 cell (glioblastoma cell line, highly expresses keratan sulfate on a cell surface and expresses a high level of keratan sulfate Gal-6-sulfotransferase)
Cloning: expression in LN464 cells
Names used: keratan sulfate Gal-6-sulfotransferase; KSGal6ST

Tateno, H.; Ohnishi, K.; Yabe, R.; Hayatsu, N.; Sato, T.; Takeya, M.; Narimatsu, H.; Hirabayashi, J. Dual specificity of Langerin to sulfated and mannosylated glycans via a single C-type carbohydrate recognition domain (2009), J. Biol. Chem., 285, 6390-6400.
Organisms: Homo sapiens
Protein: gene CHST1 encodes the keratan sulfate 6-O-sulfotransferase
Natural substrates and products: 3'-phosphoadenylyl sulfate + keratan -> adenosine 3',5'-bisphosphate + keratan 6'-sulfate
Function: physiological function (KS6ST transfers sulfate to the C-6 of Gal of LacNAc on glycoproteins and is responsible for the generation of a Langerin ligands. Langerin plays roles in the first line defense against pathogens and in Birbeck granule formation in Langerhans cells, vLangerin is categorized as a C-type lectin. It recognizes pathogenic fungi, such as Candida sp. and Malassezia sp., expressing heavily mannosylated glycans, Langerin recognizes 6'-sulfo-LacNAc as a preferred, glycan ligand, overview)
Localisation: cytosol
Source tissue: brain (high expression of sulfate 6-O-sulfotransferase); commercial preparation; LN-229 cell; lung; tissue expression analysis of Langerin and KS6ST; pancreas; spleen (high expression of sulfate 6-O-sulfotransferase); thyroid gland
Cloning: stable expression and co-expression of Langerin gene and keratan sulfate Gal-6-sulfotransferase gene CHST1 in CHO cells, expression of fluorescent tagged Langerin, quantitative real-time PCR analysis of the KS6ST in human tissue
Names used: CHST1; keratan sulfate 6-O-sulfotransferase; keratan sulfate Gal-6-sulfotransferase; KS6ST

Patnode, M.L.; Yu, S.Y.; Cheng, C.W.; Ho, M.Y.; Tegesjoe, L.; Sakuma, K.; Uchimura, K.; Khoo, K.H.; Kannagi, R.; Rosen, S.D. KSGal6ST generates galactose-6-O-sulfate in high endothelial venules but does not contribute to L-selectin-dependent lymphocyte homing (2013), Glycobiology, 23, 381-394.
Organisms: Mus musculus
Natural substrates and products: 3'-phosphoadenylyl sulfate + keratan -> adenosine 3',5'-bisphosphate + keratan 6'-sulfate
Function: malfunction (enzyme knockout mice do not exhibit a detectable deficiency in short-term lymphocyte homing); metabolism (the enzyme is required for the generation of Siaalpha2->3[6S]beta->4[6S]GlcNAc or a closely related structure in lymph node high endothelial venules. The enzyme does does not contribute to L-selectin ligand expression or lymphocyte homing)
Source tissue: lymph node (expressed in high endothelial venules of lymph nodes); Peyer's patch (expressed in high endothelial venules of Peyer's patches)
Names used: keratan sulfate galactose 6-O-sulfotransferase; KSGal6ST

Fujimoto, H.; Ohgomori, T.; Abe, K.; Uchimura, K.; Kadomatsu, K.; Jinno, S. Time-dependent localization of high- and low-sulfated keratan sulfates in the song nuclei of developing zebra finches (2015), Eur. J. Neurosci., 42, 2716-2725.
Organisms: Taeniopygia guttata
Source tissue: brain (song nucleus of the brain); neuron
Names used: keratan sulfate Gal-6-sulfotransferase; KSGal6ST

Hoshino, H.; Foyez, T.; Ohtake-Niimi, S.; Takeda-Uchimura, Y.; Michikawa, M.; Kadomatsu, K.; Uchimura, K. KSGal6ST is essential for the 6-sulfation of galactose within keratan sulfate in early postnatal brain (2014), J. Histochem. Cytochem., 62, 145-156.
Organisms: Mus musculus
Protein: Chst1 (Q9EQC0)
Function: physiological function (the enzyme is essential for C-6 sulfation of galactose within keratin sulfate in early postnatal brains)
Expression: up-regulated (the enzyme is induced after brain injury)
Source tissue: brain (early postnatal brain); brain cortex; cerebellum
Molecular weight: 120000 Da (gel filtration)
Cloning: expressed in HeLa cells
Names used: CHST1; KSGal6ST

Narentuya, ; Takeda-Uchimura, Y.; Foyez, T.; Zhang, Z.; Akama, T.O.; Yagi, H.; Kato, K.; Komatsu, Y.; Kadomatsu, K.; Uchimura, K. GlcNAc6ST3 is a keratan sulfate sulfotransferase for the protein-tyrosine phosphatase PTPRZ in the adult brain (2019), Sci. Rep., 9, 4387 .
Organisms: Mus musculus, Mus musculus C57BL/6 J
Protein: Chst5 (Q9QUP4) [Mus musculus, Mus musculus C57BL/6 J]
Natural substrates and products: 3'-phosphoadenylyl sulfate + keratan -> adenosine 3',5'-bisphosphate + keratan 6'-sulfate (pericellular localization of R-10G reactive KS epitopes in perineuronal net-positive neurons in the visual cortex of adult mice) [Mus musculus, Mus musculus C57BL/6 J]
Substrates and products: 3'-phosphoadenylyl sulfate + keratan -> adenosine 3',5'-bisphosphate + keratan 6'-sulfate [Mus musculus, Mus musculus C57BL/6 J]
Function: physiological function (keratan sulfate (KS) is a carbohydrate side chain covalently attached to extracellular proteoglycans. KS is composed of disaccharide units of 6-sulfated N-acetylglucosamine (GlcNAc) and galactose. GlcNAc6ST3 is a major sulfotransferase for the R-10G-positive KS in the adult mouse brain. GlcNAc-6-O-sulfotransferase (GlcNAc6ST) 1 encoded by Chst5 is an enzyme necessary for the synthesis of GlcNAc-6-sulfated KS chains which are required for neuronal plasticity in the visual cortex of the mouse brain during the critical period, but not in adulthood. GlcNAc-6-sulfated KS is recognized by the R-10G anti-KS antibody, of which the minimum epitope structure is Galbeta1-4GlcNAc(6S)beta1-3Galbeta1-4GlcNAc(6S), and distributes diffusely in neuropils and presents densely in close proximity to the perineuronal region of the perineuronal net (PNN)-positive neurons in the adult visual cortex. GlcNAc6ST3, which has been discovered as an intestinal GlcNAc6ST encoded by Chst5, is a major brain KS sulfotransferase expressed in oligodendrocytes in adulthood. An isoform of the protein-tyrosine phosphatase PTPRZ is also a R-10G-reactive KS proteoglycan. GlcNAc6ST3 may play a role in synthesis of a component of PNN in the adult brain, and the KS-modified isoform of PTPRZ encoded by Ptprz1 might be an extracellular molecule associated with PNNs) [Mus musculus]
Source tissue: brain (enzyme GlcNAc-6-sulfated KS is recognized by the R-10G anti-KS antibody, of which the minimum epitope structure is Galbeta1-4GlcNAc(6S)beta1-3Galbeta1-4GlcNAc(6S), and distributes diffusely in neuropils and presents densely in close proximity to the perineuronal region of the perineuronal net (PNN)-positive neurons in the adult visual cortex) [Mus musculus]; intestine [Mus musculus]; immunohistochemic analysis of the enzyme in brain samples [Mus musculus]; neuron [Mus musculus]; oligodendrocyte [Mus musculus]
Names used: Chst5 [Mus musculus]; GlcNAc6ST3 [Mus musculus]; keratan sulfate sulfotransferase [Mus musculus]